Pathway figure: Natriuretic Peptide Signaling and Breakdown
Paper: Association of Genetic Variation with Gene Expression and Protein Abundance within the Natriuretic Peptide Pathway. David E. Lanfear, et al. J Cardiovasc Transl Res. ;6(5):826-833. PMC3795918, F1
Text mining of the figure suggests these Homo sapiens genes: PDE4C, PDE4D, PDE3B, PDE4A, NPR2, PDE7A, PDE4B, PDE6A, NPR1, PDE3A, PDE2A, PDE1C, MME, NPR3, PDE7B, PDE1A, PDE11A, PDE6C, PDE1B, PDE10A, PDE8A, PDE6B, PRKG1, PDE9A, PDE8B

Caption: Schematic of Natriuretic Peptide Signaling and Breakdown. NP= Natriuretic Peptide; NPRA=Natriuretic Peptide Receptor A; MME=Membrane Metallo Endopeptidase; cGMP=cyclic Guanylate Monophospate
